Left side:
- pentadecanoyl-CoA [pentadecanoyl-CoA(4−)]: CHEBI:74309; formula C36H60N7O17P3S, charge -4; SMILES CCCCCCCCCCCCCCC(=O)SCCNC(=O)CCNC(=O)[C@H](O)C(C)(C)COP(=O)([O-])OP(=O)([O-])OC[C@H]1O[C@@H](n2cnc3c(N)ncnc32)[C@H](O)[C@@H]1OP(=O)([O-])[O-]
- O2 [dioxygen]: CHEBI:15379; formula O2, charge 0; SMILES O=O
- 2 x Fe(II)-[cytochrome b5]: GENERIC:10438; reactive part Fe(2+) (CHEBI:29033)
- 2 x H(+) [hydron]: CHEBI:15378; formula H, charge 1; SMILES [H+]
Right side:
- (9Z)-pentadecenoyl-CoA [(9Z)-pentadecenoyl-CoA(4−)]: CHEBI:74310; formula C36H58N7O17P3S, charge -4; SMILES CCCCC/C=C\CCCCCCCC(=O)SCCNC(=O)CCNC(=O)[C@H](O)C(C)(C)COP(=O)([O-])OP(=O)([O-])OC[C@H]1O[C@@H](n2cnc3c(N)ncnc32)[C@H](O)[C@@H]1OP(=O)([O-])[O-]
- 2 x Fe(III)-[cytochrome b5]: GENERIC:10439; reactive part Fe(3+) (CHEBI:29034)
- 2 x H2O [water]: CHEBI:15377; formula H2O, charge 0; SMILES O
Reaction SMILES (left to right): CCCCCCCCCCCCCCC(=O)SCCNC(=O)CCNC(=O)[C@H](O)C(C)(C)COP(=O)([O-])OP(=O)([O-])OC[C@H]1O[C@@H](N2C=NC3=C2N=CN=C3N)[C@H](O)[C@@H]1OP(=O)([O-])[O-].[Fe+2].[Fe+2].O=O.[H+].[H+]>>CCCCC/C=C\CCCCCCCC(=O)SCCNC(=O)CCNC(=O)[C@H](O)C(C)(C)COP(=O)([O-])OP(=O)([O-])OC[C@H]1O[C@@H](N2C=NC3=C2N=CN=C3N)[C@H](O)[C@@H]1OP(=O)([O-])[O-].[Fe+3].[Fe+3].[H]O[H].[H]O[H]
Status: approved, chemically balanced.

Enzymes curated in Swiss-Prot (1 proteins, 1 organisms):
- Caenorhabditis elegans: fat-5, Delta(9)-fatty-acid desaturase fat-5 (G5ED44; physiological direction left-to-right; experimental; PMID:10872837)

Literature: PMID:10872837

These participants make up RHEA:36955: pentadecanoyl-CoA + 2 Fe(II)-[cytochrome b5] + O2 + 2 H(+) = (9Z)-pentadecenoyl-CoA + 2 Fe(III)-[cytochrome b5] + 2 H2O
